MNXR201141: reaction in the MetaNetX namespace

Reaction: reduced [NADPH--hemoprotein reductase] (MNXM1090405) + 26-hydroxylanosterol (MNXM1129907) + O2 (MNXM735438) = oxidized [NADPH--hemoprotein reductase] (MNXM1090406) + 26-oxolanosterol (MNXM1129908) + 2 H2O (WATER)
Not balanced or not checked.
Compounds:
- reduced [NADPH--hemoprotein reductase] (MNXM1090405; rheaG:11964)
- 26-hydroxylanosterol (MNXM1129907; chebi:178023), C30H50O2, charge 0, SMILES C/C(=C\CC[C@@H](C)[C@H]1CC[C@@]2(C)C3=C(CC[C@]12C)[C@@]1(C)CC[C@H](O)C(C)(C)[C@@H]1CC3)CO
- O2 (MNXM735438; chebi:15379), O2, charge 0, SMILES O=O
- oxidized [NADPH--hemoprotein reductase] (MNXM1090406; rheaG:11965)
- 26-oxolanosterol (MNXM1129908; chebi:178024), C30H48O2, charge 0, SMILES C/C(C=O)=C\CC[C@@H](C)[C@H]1CC[C@@]2(C)C3=C(CC[C@]12C)[C@@]1(C)CC[C@H](O)C(C)(C)[C@@H]1CC3
- H2O (WATER; mnx:WATER), H2O, charge 0, SMILES [H]O[H]

The same reaction in each source database:
- Rhea 68724: 26-hydroxylanosterol + reduced [NADPH--hemoprotein reductase] + O2 = 26-oxolanosterol + oxidized [NADPH--hemoprotein reductase] + 2 H2O + H(+)
